De Novo Purine Biosynthesis

A scenario is the conversion of a defined substrate into a defined product. Each reaction list is pooled over the scenarios named above it and their alternative paths, so a single conversion may use only some of its reactions.

Scenarios: AICAR to IMP; AIR to IMP; PRPP to AIR (2 paths); Ribose5P to PRPP
  ATP + ribose-5-phosphate <=> AMP + H+ + PRPP (EC 2.7.6.1)
  H2O + L-Glutamine + PRPP => PPi + L-Glutamate + 5-Phosphoribosylamine (EC 2.4.2.14)
  ATP + Glycine + 5-Phosphoribosylamine <=> ADP + Phosphate + H+ + GAR (EC 6.3.4.13)
  10-Formyltetrahydrofolate + GAR <=> H+ + Tetrahydrofolate + N-Formyl-GAR (EC 2.1.2.2)
  H2O + ATP + L-Glutamine + N-Formyl-GAR => ADP + Phosphate + L-Glutamate + H+ + 5'-Phosphoribosylformylglycinamidine (EC 6.3.5.3)
  H2O + IMP => FAICAR (EC 2.1.2.3, 3.5.4.10)
  10-Formyltetrahydrofolate + AICAR <=> Tetrahydrofolate + FAICAR (EC 2.1.2.3)
  H+ + 5'-Phosphoribosyl-4-carboxy-5-aminoimidazole <=> CO2 + AIR (EC 4.1.1.21)
  ADP + Phosphate + H+ + AIR => ATP + 5'-Phosphoribosylformylglycinamidine (EC 6.3.3.1)
  ATP + L-Aspartate + 5'-Phosphoribosyl-4-carboxy-5-aminoimidazole => ADP + Phosphate + 2 H+ + SAICAR (EC 6.3.2.6)
  SAICAR <=> Fumarate + AICAR (EC 4.3.2.2)
  ATP + Formate + GAR <=> ADP + Phosphate + H+ + N-Formyl-GAR (EC 2.1.2.-)